TPT1 (SGD:S000005462)
GO-CAM causal activity model. Organism: Saccharomyces cerevisiae S288C.

Annotated activities:
- TPT1 acts in tRNA splicing, via endonucleolytic cleavage and ligation [PMID 9148937]
- TPT1 has tRNA 2'-phosphotransferase activity [PMID 9148937]
Other statements:
- TPT1 (located in cytoplasm) [PMID 22391451]
- TPT1 (located in nucleus) [PMID 22391451]